MNXR152678: (3R)-3-hydroxyoctanoyl-[acyl-carrier-protein]:NADP+ oxidoreductase

Reaction: NADP(+) + (3R)-3-Hydroxyoctanoyl-[acyl-carrier protein] = 3-Oxooctanoyl-[acp] + NADPH
Not balanced or not checked.
EC numbers: 1.1.1.-; 1.1.1.100 (3-oxoacyl-[acyl-carrier-protein] reductase); 2.3.1.85 (fatty-acid synthase system); 2.3.1.86 (fatty-acyl-CoA synthase system)

The same reaction in each source database:
- KEGG R04536 ((3R)-3-hydroxyoctanoyl-[acyl-carrier-protein]:NADP+ oxidoreductase): (3R)-3-Hydroxyoctanoyl-[acyl-carrier protein] + NADP+ <=> 3-Oxooctanoyl-[acp] + NADPH + H+
